Citric Acid Cycle in Escherichia coli ATCC 8739
Subsystem of iEC1349_Crooks, a genome-scale metabolic model of Escherichia coli ATCC 8739. It holds 14 reactions and 22 genes.
The model file names no subsystems; reactions are grouped by the subsystem or pathway that their identifiers have in BiGG, VMH, KEGG or MetaCyc, so a group may be only a fragment of its pathway.

reaction | equation | compartment | EC | gene rule | PMID
FUM: Fumarase | Fumarate + H2O <-> L-Malate | cytosol | 4.2.1.2 | ECOLC_RS10840 or ECOLC_RS21005 or ECOLC_RS10845 | -
MOX: Malate oxidase | L-Malate + O2 <-> Hydrogen peroxide + Oxaloacetate | cytosol | 1.1.5.4 | - | -
CS: Citrate synthase | Acetyl-CoA + H2O + Oxaloacetate -> Citrate + Coenzyme A + H+ | cytosol | 2.3.3.16, 2.3.3.1, 2.3.3.3 | ECOLC_RS15775 | -
ACONTa: Aconitase (half-reaction A, Citrate hydro-lyase) | Citrate <-> Cis-Aconitate + H2O | cytosol | 4.2.1.3 | ECOLC_RS19015 or ECOLC_RS12585 | -
ACONTb: Aconitase (half-reaction B, Isocitrate hydro-lyase) | Cis-Aconitate + H2O <-> Isocitrate | cytosol | 4.2.1.3 | ECOLC_RS19015 or ECOLC_RS12585 | -
ICDHyr: Isocitrate dehydrogenase (NADP) | Isocitrate + Nicotinamide adenine dinucleotide phosphate <-> 2-Oxoglutarate + CO2 + Nicotinamide adenine dinucleotide phosphate - reduced | cytosol | 1.1.1.42 | ECOLC_RS13245 | -
AKGDH: 2-Oxogluterate dehydrogenase | 2-Oxoglutarate + Coenzyme A + Nicotinamide adenine dinucleotide -> CO2 + Nicotinamide adenine dinucleotide - reduced + Succinyl-CoA | cytosol | 1.2.1.52, 2.3.1.61, 1.8.1.4, 1.2.4.2 | ECOLC_RS19025 and ECOLC_RS15740 and ECOLC_RS15735 | -
SUCOAS: Succinyl-CoA synthetase (ADP-forming) | ATP + Coenzyme A + Succinate <-> ADP + Phosphate + Succinyl-CoA | cytosol | 6.2.1.5 | ECOLC_RS15730 and ECOLC_RS15725 | -
CITL: Citrate lyase | Citrate -> Acetate + Oxaloacetate | cytosol | 4.1.3.6 | (ECOLC_RS16305 and ECOLC_RS16300 and ECOLC_RS16295) and ECOLC_RS16310 | -
MDH: Malate dehydrogenase | L-Malate + Nicotinamide adenine dinucleotide <-> H+ + Nicotinamide adenine dinucleotide - reduced + Oxaloacetate | cytosol | 1.1.1.37, 1.1.1.299 | ECOLC_RS02505 | -
MDH2: Malate dehydrogenase (ubiquinone 8 as acceptor) | L-Malate + Ubiquinone-8 -> Oxaloacetate + Ubiquinol-8 | cytosol | - | ECOLC_RS07710 | -
MDH3: Malate dehydrogenase (menaquinone 8 as acceptor) | L-Malate + Menaquinone 8 -> Menaquinol 8 + Oxaloacetate | cytosol | - | ECOLC_RS07710 | -
FRD2: Fumarate reductase | Fumarate + Menaquinol 8 -> Menaquinone 8 + Succinate | cytosol | - | ECOLC_RS20755 and ECOLC_RS20750 and ECOLC_RS20745 and ECOLC_RS20740 | -
FRD3: Fumarate reductase | 2-Demethylmenaquinol 8 + Fumarate -> 2-Demethylmenaquinone 8 + Succinate | cytosol | 1.3.99.1 | ECOLC_RS20755 and ECOLC_RS20750 and ECOLC_RS20745 and ECOLC_RS20740 | -